Enzyme: MAPKAPK3 (MAPK activated protein kinase 3)
Species: Homo sapiens
Database: iPTMnet

Substrates (phosphorylation sites) (5):
- EEF2K (eukaryotic elongation factor 2 kinase): S377 (HPRD); S377 (neXtProt); PMID 12171600
- HSPB1 (heat shock protein family B (small) member 1): S15 (HPRD); S78 (HPRD); S82 (HPRD); S15 (neXtProt); S78 (neXtProt); S82 (neXtProt); S15 (UniProt); S78 (UniProt); S82 (UniProt); PMID 1332886, 16565220, 18088087, 18212344, 18669648, 18691976, 18767875, 19007248, 19562805, 19651622, 19664994, 20058876 and 13 more
- KRT20 (keratin 20): S13 (UniProt); PMID 16608857
- RCSD1 (RCSD domain containing 1): S179 (UniProt); S244 (UniProt); PMID 15850461
- TAB3 (TGF-beta activated kinase 1 (MAP3K7) binding protein 3): S506 (UniProt); PMID 18021073
